# murine toxin
KEGG ortholog K11009
Symbol: ymt

Functional classification:
KEGG Orthology (KO) > Brite Hierarchies > Protein families: signaling and cellular processes > Bacterial toxins
Bacterial toxins > Not specified > Ymt

References:
Hinnebusch J et al. Murine toxin of Yersinia pestis shows phospholipase D activity but is not required for virulence in mice. Int J Med Microbiol 290:483-7 (2000) PMID:11111930
